Sotalol
Cavia porcellus, Comparative Toxicogenomics Database, MeSH D013015

Effects on cell and tissue processes:
- Sotalol results in increased negative regulation of heart rate, in Heart (PMID 25822712)
- Sotalol results in increased negative regulation of voltage-gated potassium channel activity involved in ventricular cardiac muscle cell action potential repolarization, in Heart (PMID 25822712)
